Bordbar2011_TissueSpecific-Adipocyte_MetabolicNetwork (BioModels MODEL1111070000): Purine and Pyrimidine Biosynthesis
Organism: Homo sapiens
2 reactions and 8 genes.

1. glutamine phosphoribosyldiphosphate amidotransferase, EC 2.4.2.14
   L-Glutamine + H2O + 5-Phospho-alpha-D-ribose 1-diphosphate => L-Glutamate + Diphosphate + 5-Phospho-beta-D-ribosylamine  (cytoplasm)
   Genes: NM_002703.3

2. pantothenate kinase, EC 2.7.1.33
   ATP + (R)-Pantothenate => D-4'-Phosphopantothenate + ADP + H+  (cytoplasm)
   Genes: NM_024594.2 or NM_148977.1 or NM_138316.2 or NM_148978.1 or NM_024960.4 or NM_153640.2 or NM_018216.1

Genes: NM_002703.3, NM_024594.2, NM_148977.1, NM_138316.2, NM_148978.1, NM_024960.4, NM_153640.2, NM_018216.1